Type: synthetic organic

Targets:
GPR35 [Gpr35] (agonist, selective; pEC50 3.0-5.0; rat; PMID 20919992)
GPR35 [GPR35] (agonist, selective; pEC50 7.3; human; PMID 20919992)

Ligand: pamoic acid